MNXR171515: reaction in the MetaNetX namespace

Reaction: CMP + a 1,2-diacyl-sn-glycero-3-phospho-(1D-myo-inositol-3-phosphate) + H(+) = a CDP-1,2-diacyl-sn-glycerol + 1D-myo-inositol 3-phosphate
Mass and charge balanced.
Compounds:
- CMP (MNXM1103302; chebi:60377), C9H12N3O8P, charge -2, SMILES NC1=NC(=O)N([C@@H]2O[C@H](COP(=O)([O-])[O-])[C@@H](O)[C@H]2O)C=C1
- a 1,2-diacyl-sn-glycero-3-phospho-(1D-myo-inositol-3-phosphate) (MNXM1364134; chebi:58088), C11H15O16P2*2, charge -3, SMILES [*]C(=O)OC[C@H](COP(=O)([O-])O[C@@H]1[C@H](O)[C@H](OP(=O)([O-])[O-])[C@@H](O)[C@H](O)[C@H]1O)OC([*])=O
- H(+) (MNXM1; mnx:PROTON), H, charge 1, SMILES [H+]
- a CDP-1,2-diacyl-sn-glycerol (MNXM1363934; chebi:58332), C14H17N3O15P2*2, charge -2, SMILES [*]C(=O)OC[C@H](COP(=O)([O-])OP(=O)([O-])OC[C@H]1O[C@@H](N2C=CC(N)=NC2=O)[C@H](O)[C@@H]1O)OC([*])=O
- 1D-myo-inositol 3-phosphate (MNXM1364686; chebi:58401), C6H11O9P, charge -2, SMILES O=P([O-])([O-])O[C@@H]1[C@@H](O)[C@H](O)[C@@H](O)[C@H](O)[C@@H]1O

The same reaction in each source database:
- Rhea 60504: a CDP-1,2-diacyl-sn-glycerol + 1D-myo-inositol 3-phosphate = a 1,2-diacyl-sn-glycero-3-phospho-(1D-myo-inositol-3-phosphate) + CMP + H(+)
